# The Cytolytic Delta Endotoxin (Cyt1/2) Family (TC 1.C.71)

Transporter Classification Database family. Class 1: Channels/Pores; subclass 1.C: Pore-Forming Toxins (Proteins and Peptides).

Cyt1Aa kills the larvae of dipteran insects by making cation-selective pores in the epithelial cell membrane of the insect mid gut. The pores are 1-2 nm in diameter. They lead to osmotic lysis of the cells. The toxin acts on mosquitoes and black flies. It is active after proteolytic processing. Cyt1Aa exhibits 4 putative TMSs and is 249 aas long.

This crystal protein is produced during sporulation of Bacillus thuringiensis. It accumulates both as an inclusion and as part of the spore coat. This family is the Cyt1/Cyt2 family of SwissProt. Cyt1Aa is homologous to Cyt2Aa from B. thuringiensis. Cyt2Aa has a single pore-forming domain composed of two outer layers of α-helical hairpins wrapped around mixed β-sheets. Cyt1Aa and Cyt2Aa are 41% identical, 61% similar in amino acid sequence. These toxins are distantly related (19% identity, 40% similarity) to the fungal (mushroom) toxin, volvatoxin A2, from Volvariella volvacea (Weng et al., 2004). In volvatoxin A2, the N-terminal domain is responsible for oligomerization, and the C-terminal domain is responsible for membrane binding and insertion. Prepore oligomeric complex formation appears to precede membrane insertion (Weng et al., 2004).

The reaction catalyzed by Cyt1Aa is:

cations (in) cations (out).